CceR (GapR) regulon
Rhodobacterales bacterium HTCC2654, RegPrecise 3

Biological process: Central carbohydrate metabolism
Effector: 6-phosphogluconate
Regulator family: LacI
Regulator locus tag: RB2654_15484
Regulog: CceR (GapR) - Rhodobacterales
Regulator type: Transcription factor
Size: 16 genes in 12 operons
Method: comparative genomics reconstruction; positions are relative to the first gene's start codon

Regulated operons:
- fba. Site: ATGCGTTAGCGCGACCAGAA at -81 (score 4.4). Genes: fba (RB2654_05195): Fructose-bisphosphate aldolase class I (EC 4.1.2.13).
- edd-eda. Site: GGTTGTTAGCGCTATCACGA at -65 (score 5.2). Genes: edd (RB2654_03494): Phosphogluconate dehydratase (EC 4.2.1.12); eda (RB2654_03489): 2-dehydro-3-deoxyphosphogluconate aldolase (EC 4.1.2.14).
- zwf-pgl-pgi. Site: TTGGGTTAGCGCTAACAATC at -60 (score 4.9). Genes: zwf (RB2654_01815): Glucose-6-phosphate 1-dehydrogenase (EC 1.1.1.49); pgl (RB2654_01820): 6-phosphogluconolactonase (EC 3.1.1.31), eukaryotic type; pgi (RB2654_01825): Glucose-6-phosphate isomerase (EC 5.3.1.9).
- tal. Site: GTATGACACCGCTAACATTT at -47 (score 4.2). Genes: tal (RB2654_18993): Transaldolase (EC 2.2.1.2).
- mdh. Site: CACCTTTAGCGGTATCAACG at -121 (score 4.4). Genes: mdh (RB2654_17316): Malate dehydrogenase (EC 1.1.1.37).
- pykA. Site: GACTGTTACCGCAAACAGAC at -28 (score 5.3). Genes: pykA (RB2654_16676): Pyruvate kinase (EC 2.7.1.40).
- gapA. Sites: CCGCGTTTGCGTTAACGGTT at -176 (score 4.7); TAACGGTTCCGCTAACGCCC at -164 (score 4.3); ATATGTTTTCGCTAACACGC at -134 (score 5.1). Genes: gapA (RB2654_02429): Gllyceraldehyde-3-phosphate dehydrogenase (EC 1.2.1.13).
- pckA. Sites: TGGTGGTTGCGCAAACAGCC at -230 (score 5); CATTGCTTGCGCTAACGCGA at -209 (score 4.6). Genes: pckA (RB2654_15911): Phosphoenolpyruvate carboxykinase (EC 4.1.1.49).
- scrK-scrK. Sites: GGGTGATTGCGCAATCCGCG at -68 (score 4.1); GACTGATACCGCTAACAACC at -36 (score 5.1). Genes: scrK (RB2654_08617): Fructokinase (EC 2.7.1.4); scrK (RB2654_08622): Fructokinase (EC 2.7.1.4).
- yedI. Sites: GCGTGTTAGCGAAAACATAT at -168 (score 5.1); GGGCGTTAGCGGAACCGTTA at -138 (score 4.3); AACCGTTAACGCAAACGCGG at -126 (score 4.7). Genes: yedI (RB2654_02434): conserved inner membrane protein.
- eno. Site: CACCGTTGGCGCAACCGCCC at -85 (score 4.4). Genes: eno (RB2654_03084): Enolase (EC 4.2.1.11).
- gapB. Site: TGATGTTAGCGGTAACGGCG at -91 (score 5.4). Genes: gapB (RB2654_02419): Glyceraldehyde-3-phosphate dehydrogenase (EC 1.2.1.13).
